Curated chemical-gene interactions, Comparative Toxicogenomics Database
Organism: Mesocricetus auratus

Effects on cell and tissue processes:
- the compound affects cellular response to copper ion, in Kidney, Cell Line (PMID 8108390)
- MTF1 protein affects the reaction [the compound affects cellular response to copper ion], in Kidney, Cell Line (PMID 8108390)

Compound: Copper (MeSH D003300)
